Reaction: ITP + AMP = IDP + ADP
Mass and charge balanced.

The same reaction in each source database:
- BiGG: ADP C10H12N5O10P2 + IDP C10H11N4O11P2 = AMP C10H12N5O7P + ITP C10H11N4O14P3
- Rhea: ITP + AMP = IDP + ADP
- ModelSEED: AMP + H+ + ITP = ADP + IDP

Names: Adentylate kinase (ITP); Adentylate kinase ITP mitochondrial; adentylate kinase (ITP); ADK4; Adenylate kinase 2; ADK2_3

Source identifiers: BiGG ADK4, BiGG ADK4m, Rhea 29867, ModelSEED rxn08067, ModelSEED rxn30085
MetaNetX MNXR190163
